# liraglutide
Type: peptide, approved drug

Targets:
1. GLP-1 receptor [GLP1R] (agonist, full agonist; pEC50 10.5; human; PMID 34705281)
2. GLP-1 receptor [GLP1R] (agonist, full agonist; pEC50 10.2; human; PMID 10794683)